# topoisomerase IV subunit A
KEGG ortholog K02621
Symbol: parC
EC: 5.6.2.2

Functional classification
KEGG Orthology (KO) > Brite Hierarchies > Protein families: genetic information processing > DNA replication proteins
KEGG Orthology (KO) > Brite Hierarchies > Protein families: genetic information processing > Chromosome and associated proteins
KEGG Orthology (KO) > Brite Hierarchies > Protein families: signaling and cellular processes > Prokaryotic defense system
Enzymes > 5. Isomerases > 5.6  Isomerases altering macromolecular conformation > 5.6.2  Enzymes altering nucleic acid conformation > 5.6.2.2  DNA topoisomerase (ATP-hydrolysing)
DNA replication proteins > Prokaryotic type > DNA Topoisomerases
Chromosome and associated proteins > Prokaryotic type > Chromosome partitioning proteins > Other chromosome partitioning proteins
Prokaryotic defense system > Toxin-antitoxin system (TA system) > Type II TA system > Type II TA system related factors

Genes in model organisms
Escherichia coli K-12 MG1655: parC
Bacillus subtilis subsp. subtilis 168: parC
Pseudomonas aeruginosa PAO1: parC

Cross-references
COG: COG0188
GO: 0003918

References
Hiasa H. The Glu-84 of the ParC subunit plays critical roles in both topoisomerase IV-quinolone and topoisomerase IV-DNA interactions. Biochemistry 41:11779-85 (2002) doi:10.1021/bi026352v
